Curated chemical-gene interactions, Comparative Toxicogenomics Database
Organism: organism not stated

The compound analog results in decreased activity of protein:
- KIF11 (PMID 21899292)

The compound results in decreased activity of protein:
- KIF11 (PMID 21599002)

Compound: HR22C16 (MeSH C483533)
